3-Oxo-5beta-steroid (cpd01806) in ModelSEED biochemistry

formula C19H30O, charge 0, mass 274.0; SMILES CC12CCCC1C1CC[C@@H]3CC(=O)CCC3(C)C1CC2; InChIKey VMNRNUNYBVFVQI-OCUVBNDUSA-N

KEGG C02797

Consumed in:
- 3-Oxo-5beta-steroid + A <=> 3-Oxo-delta4-steroid + AH2 (rxn06203, EC 1.3.99.6)
- 3-Oxo-5beta-steroid + A <=> 3-Oxo-delta1-steroid + AH2 (rxn15423, EC 1.3.99.4)